Text mining of the figure suggests these Homo sapiens genes: ABCB1, ABCG2, CYP3A4, SLC22A1, BCR, ABL1, KIT, CYP3A5, CYP2C8, CYP1A1, CYP1A2, CYP2C9, CYP2C19, CYP2D6

Caption: Graphical representation of imatinib metabolism and transport. Imatinib uptake is facilitated by SLC22A1 transporters, both in the liver and in cancer cells. The primary metabolic pathway of imatinib involves demethylation mediated by CYP3A4, resulting in the formation of N-desmethylimatinib (norimatinib). While other CYP450 enzymes, including CYP3A5, CYP2C8, CYP1A1, and CYP1A2, also participate in this process, their roles are relatively minor. Norimatinib, which retains similar activity to imatinib, undergoes further metabolism either through CYP3A4-mediated hydroxylation or through conjugation reactions (glucuronidation or sulfonation). These more hydrophilic metabolites are then excreted via urine or feces. Additionally, imatinib can be metabolized through minor pathways involving CYP3A4, CYP3A5, CYP1A1, CYP1A2, CYP2C9, CYP2C19, and CYP2D6 leading to hydroxylated products or the formation of imatinib N-oxide metabolites, which are also excreted through urine and feces. In the figure, imatinib transporters are represented by red circles, while metabolizing enzymes are shown in yellow boxes. Major metabolic pathways are highlighted with thick arrows, while minor pathways are depicted with thin arrows. Dashed arrows indicate minor metabolic routes not shown in the figure. The primary enzymes involved in each metabolic step are indicated in bold text. Created with BioRender.com
Paper: Increased plasma imatinib exposure and toxicity in chronically treated GIST patients with SARS-CoV-2 infection: a case series. Sara Gagno, et al. Front Immunol. 2024;15(NA). PMC11497461, F1
Pathway figure: Graphical representation of imatinib metabolism and transport
